Benzo[a]pyrene-4,5-oxide (Homo sapiens): relations recorded in Recon X
The pairs below are inferred automatically from reactions and complexes. Any citations are for those, not for the pair itself.

Benzo[a]pyrene-4,5-oxide is produced from 4,5-Dihydroxybenzo[a]pyrene.
Benzo[a]pyrene-4,5-oxide is used to produce 4,5-Dihydroxybenzo[a]pyrene.